glucobrassicin
Homo sapiens, Comparative Toxicogenomics Database, MeSH C048308

Glucobrassicin analog results in decreased expression of protein:
- GPX2 (PMID 20868228)

Glucobrassicin analog results in decreased activity of protein:
- NQO1 (PMID 20868228)

Interactions in context:
- glucobrassicin analog inhibits the reaction [glucoraphanin analog results in increased expression of GPX2 mRNA] (PMID 20868228)
- glucobrassicin analog inhibits the reaction [glucoraphanin results in increased activity of NQO1 protein] (PMID 20868228)
